myrtenal
Rattus norvegicus, Comparative Toxicogenomics Database, MeSH C061545

Interactions in context:
- myrtenal inhibits the reaction [Streptozocin results in decreased expression of AKT1 protein] (PMID 27417257)
- myrtenal inhibits the reaction [[Phenobarbital co-treated with Diethylnitrosamine] results in increased activity of GLB1 protein] (PMID 22436021)
- myrtenal inhibits the reaction [[Phenobarbital co-treated with Diethylnitrosamine] results in increased activity of GUSB protein] (PMID 22436021)
- myrtenal inhibits the reaction [Streptozocin results in decreased expression of INS1 protein] (PMID 27417257)
- myrtenal inhibits the reaction [Streptozocin results in decreased expression of IRS2 protein] (PMID 27417257)
- myrtenal inhibits the reaction [[Phenobarbital co-treated with Diethylnitrosamine] results in decreased activity of OGDH protein] (PMID 22436021)
- myrtenal inhibits the reaction [Streptozocin results in decreased expression of SLC2A2 protein] (PMID 27417257)
- myrtenal inhibits the reaction [Streptozocin results in decreased expression of SLC2A4 protein] (PMID 27417257)
- myrtenal inhibits the reaction [[Phenobarbital co-treated with Diethylnitrosamine] results in decreased expression of TP53 mRNA] (PMID 22436021)
- myrtenal inhibits the reaction [[Phenobarbital co-treated with Diethylnitrosamine] results in decreased expression of TP53 protein] (PMID 22436021)
